Regulated entity: SNX27
Type: protein
Organism: Homo sapiens
Identifier: Q96L92
Protein name: Sorting nexin-27

Curated causal relations that act on it:
MAPK14 (Mitogen-activated protein kinase 14) down-regulates the activity of SNX27 by phosphorylation at Ser51 (VRIVKSEsGYGFNVR).
  Evidence (PMID 33605979; Homo sapiens): Altogether, our study suggests that MAPK11 and MAPK14 mediate the phosphorylation of SNX27 at Ser51 in vitro and in vivo.